HCG/MET signaling pathway []
Early Clinical Development of ARQ 197, a Selective, Non–ATP-Competitive Inhibitor Targeting MET Tyrosine Kinase for the Treatment of Advanced Cancers. Alex A. Adjei, et al. Oncologist. 2011 Jun;16(6):788-799. PMC3228218, F1

Schematic representation of HCG/MET signaling pathway []. Activation of MET results in the recruitment of scaffolding proteins such as Gab1 and Grb2, which activate Shp2, Ras, and ERK/MAPK. Abbreviations: ERK/MAPK, extracellular signal–regulated kinase/mitogen-activated protein kinase; Gab1, growth factor receptor–bound protein 2 (Grb2)-associated binder 1; HGF/SF, hepatocyte growth factor/scatter factor; MET, mesenchymal-epithelial transition factor; Pak, p21-activated protein kinase; PI3K, phosphatidylinositol 3-kinase; PKB, protein kinase B; Shp2, SH2 domain–containing protein tyrosine phosphatase 2; SH2, Src-homology-2; Sos, son-of-sevenless; α and β, subunits of the receptor that are present after proteolytic cleavage. Adapted by permission from Macmillan Publishers Ltd. Birchmeier C, Birchmeier W, Gherardi E et al. Metastasis, motility and more. Nat Rev Mol Cell Biol 2003;4:915–925.

Automatic matches of the figure's words to Homo sapiens gene names (unchecked): HGF, GRB2, GAB1, CDC42, RAC1, CRK, ETS1, CDK6, BAD
